POU domain transcription factor, class 5
KEGG ortholog K09367
Symbol: POU5F

Pathways
Signaling pathways regulating pluripotency of stem cells (map04550)

Functional classification
KEGG Orthology (KO) > Brite Hierarchies > Protein families: genetic information processing > Transcription factors
KEGG Orthology (KO) > Brite Hierarchies > Protein families: genetic information processing > Transcription machinery
Transcription factors > Eukaryotic type > Helix-turn-helix > Homeo domain POU
Transcription machinery > Eukaryotic type > RNA polymerase III system > Other transcription-related factors > Octamer transcription factors

Genes in model organisms
Homo sapiens (human): POU5F1, POU5F1B
Mus musculus (house mouse): Pou5f1
Rattus norvegicus (rat): Pou5f1
Danio rerio (zebrafish): pou5f3

References
Niwa H et al. Quantitative expression of Oct-3/4 defines differentiation, dedifferentiation or self-renewal of ES cells. Nat Genet 24:372-6 (2000) doi:10.1038/74199
Inamoto S et al. The cyclin-dependent kinase-activating kinase (CAK) assembly factor, MAT1, targets and enhances CAK activity on the POU domains of octamer transcription factors. J Biol Chem 272:29852-8 (1997) PMID:9368058
Panagopoulos I et al. The POU5F1P1 pseudogene encodes a putative protein similar to POU5F1 isoform 1. Oncol Rep 20:1029-33 (2008) doi:10.3892/or_00000105
Lee MT et al. Nanog, Pou5f1 and SoxB1 activate zygotic gene expression during the maternal-to-zygotic transition. Nature 503:360-4 (2013) doi:10.1038/nature12632
